Organism: Homo sapiens

Regulation collected from pathway and interaction resources:
CDK4 (Cyclin-dependent kinase 4) acts on [this gene product] [HINT, HPRD, PhosphoPoint, SPIKE; PMID 10713702, 33961781, 9106657, 17145710]
AKT1 (RAC-alpha serine/threonine-protein kinase) inhibits [this gene product] [PhosphoSite, SIGNOR, iPTMnet; PMID 12925736, 23421998]
CCNE2 (G1/S-specific cyclin-E2) inhibits [this gene product] [HPRD, Wang; PMID 9840943]
EZH2 (Histone-lysine N-methyltransferase EZH2) inhibits [this gene product] [SPIKE; PMID 20574448]
GFI1 (Zinc finger protein Gfi-1) activates [this gene product] [SPIKE; PMID 18652815]
KDM1A (Lysine-specific histone demethylase 1A) inhibits [this gene product] [SPIKE; PMID 15620353]
LIMK1 (LIM domain kinase 1) acts on [this gene product] [HPRD, PhosphoPoint; PMID 14530263]
MAPK14 (Mitogen-activated protein kinase 14) activates [this gene product] [SIGNOR, iPTMnet; PMID 22820251]
SKP2 (S-phase kinase-associated protein 2) inhibits [this gene product] [HPRD, LMPID, Wang; PMID 12925736]
Signalling regulators without a cited paper, each inhibits [this gene product]: CCNE1, CDK2, CUL1, RBX1, SKP1 [Wang]
MYOD1 (Myoblast determination protein 1) induces transcription of [this gene product] [ExTRI, Pavlidis2021; PMID 10523650, 16405903, 18513743, 22740650, 25005473]
HES1 (Transcription factor HES-1) represses transcription of [this gene product] [ExTRI, NTNU.Curated, Pavlidis2021; PMID 16899237, 19541765, 22705236, 25005473]
E2F1 (Transcription factor E2F1) induces transcription of [this gene product] [ExTRI, NTNU.Curated, TFactS, TRRUST, DoRothEA confidence A; PMID 17173074, 20106982]
EGR1 (Early growth response protein 1) induces transcription of [this gene product] [ExTRI, NTNU.Curated; PMID 17986608, 18513743]
EWSR1 (RNA-binding protein EWS) represses transcription of [this gene product] [ExTRI, NTNU.Curated; PMID 11423975, 20933505]
FLI1 (Friend leukemia integration 1 transcription factor) represses transcription of [this gene product] [ExTRI, NTNU.Curated; PMID 11423975, 20933505]
FOXO1 (Forkhead box protein O1) induces transcription of [this gene product] [ARACNe-GTEx, ExTRI, NTNU.Curated, TFactS, DoRothEA confidence A; PMID 17609436, 17986608]
PROX1 (Prospero homeobox protein 1) induces transcription of [this gene product] [ExTRI, TRRUST, DoRothEA confidence D; PMID 17069925, 19706680]
SP1 (Transcription factor Sp1) induces transcription of [this gene product] [ExTRI, NTNU.Curated; PMID 18204075, 18513743]
TP63 (Tumor protein 63) represses transcription of [this gene product] [ExTRI, NTNU.Curated; PMID 16258268, 19089994]
BCL11B (B-cell lymphoma/leukemia 11B) induces transcription of [this gene product] [ExTRI, NTNU.Curated; PMID 16950772]
CEBPB (CCAAT/enhancer-binding protein beta) induces transcription of [this gene product] [ExTRI, NTNU.Curated; PMID 19229324]
CTCF (Transcriptional repressor CTCF) represses transcription of [this gene product] [ENCODE-proximal, ExTRI, NTNU.Curated; PMID 21304052]
CTNNB1 (Catenin beta-1) represses transcription of [this gene product] [TFactS; PMID 14557550]
ESR1 (Estrogen receptor) induces transcription of [this gene product] [ExTRI, NTNU.Curated; PMID 17173074]
FOXP1 (Forkhead box protein P1) induces transcription of [this gene product] [ExTRI, NTNU.Curated; PMID 21606195]
HEY1 (Hairy/enhancer-of-split related with YRPW motif protein 1) represses transcription of [this gene product] [ExTRI, NTNU.Curated, Pavlidis2021; PMID 25005473]
HLX (H2.0-like homeobox protein) induces transcription of [this gene product] [SIGNOR; PMID 20008130]
HOXA10 (Homeobox protein Hox-A10) represses transcription of [this gene product] [TRRUST, DoRothEA confidence D; PMID 15749785]
ID2 (DNA-binding protein inhibitor ID-2) represses transcription of [this gene product] [ExTRI, NTNU.Curated; PMID 16705184]
KLF4 (Krueppel-like factor 4) induces transcription of [this gene product] [TRRUST, DoRothEA confidence D; PMID 19544095]
NR3C1 (Glucocorticoid receptor) induces transcription of [this gene product] [ExTRI, NTNU.Curated; PMID 12790805]
PAX3 (Paired box protein Pax-3) induces transcription of [this gene product] [ExTRI, NTNU.Curated; PMID 17986608]
PAX6 (Paired box protein Pax-6) induces transcription of [this gene product] [Pavlidis2021; PMID 17157287]
RUNX1 (Runt-related transcription factor 1) represses transcription of [this gene product] [ExTRI, NTNU.Curated; PMID 23487742]
SOX17 (Transcription factor SOX-17) represses transcription of [this gene product] [ExTRI, NTNU.Curated; PMID 19479035]
TCF3 (Transcription factor E2-alpha) induces transcription of [this gene product] [ExTRI, NTNU.Curated; PMID 16705184]
TCF4 (Transcription factor 4) induces transcription of [this gene product] [ExTRI, NTNU.Curated; PMID 24396065]
VHL (von Hippel-Lindau disease tumor suppressor) induces transcription of [this gene product] [SIGNOR, TRRUST; PMID 15824735]
ZBTB17 (Zinc finger and BTB domain-containing protein 17) induces transcription of [this gene product] [ExTRI, NTNU.Curated; PMID 14560010]
ZXDC (Zinc finger protein ZXDC) induces transcription of [this gene product] [ExTRI, NTNU.Curated; PMID 20684234]
hsa-miR-221 targets the mRNA of [this gene product] [miRDeathDB, miRTarBase, miRecords, ncRDeathDB; PMID 21538272, 18413744, 18521080, 19153141, 21278784, 21226887]
hsa-miR-222-3p targets the mRNA of [this gene product] [miRTarBase, miRecords; PMID 18413744, 19153141, 19589872]
hsa-miR-221* targets the mRNA of [this gene product] [miRDeathDB, ncRDeathDB; PMID 21538272, 21278784]
hsa-miR-199a-5p targets the mRNA of [this gene product] [ncRDeathDB; PMID 25588980]
hsa-miR-25-3p targets the mRNA of [this gene product] [miRTarBase; PMID 19153141]
hsa-miR-92b-3p targets the mRNA of [this gene product] [miRTarBase, miRecords; PMID 19544458]
Phosphorylation at Ser282 by AKT1 [PhosphoSite, SIGNOR; PMID 23421998]
Phosphorylation at Thr310 by AKT1 [PhosphoSite, SIGNOR; PMID 23421998]
Binding partners, no direction known: FBXL12 [HPRD, SPIKE; PMID 18660753]; PCNA [HINT, HPRD, LMPID; PMID 22634751, 9465025]

Intercellular roles and location: intracellular

Target: CDKN1C
Identifier: P49918
Protein name: Cyclin-dependent kinase inhibitor 1C